EC 1.1.1.124: fructose 5-dehydrogenase (NADP(+))

Reaction catalysed:
- D-fructose + NADP(+) = 5-dehydro-D-fructose + NADPH + H(+)
Other names: 5-ketofructose reductase (NADP(+)); 5-ketofructose reductase (NADP+)
Class: Oxidoreductases (EC 1.-.-.-) > Acting on the CH-OH group of donors (EC 1.1.-.-) > With NAD(+) or NADP(+) as acceptor (EC 1.1.1.-)
Rhea reactions: D-fructose + NADP(+) = 5-dehydro-D-fructose + NADPH + H(+) (RHEA:14069)

Swiss-Prot proteins (1 in 1 organisms):
- Erwinia citreus: P19574
